# GabR2 regulon

Organism: Polaromonas sp. JS666
Source: RegPrecise 3
Regulator type: Transcription factor
Size: 5 genes in 1 operons
Method: comparative genomics reconstruction; positions are relative to the first gene's start codon

Regulated operons:
Operon gabT-gbtA-gbtD-gbtB-gbtC
  Site: CCATGTACAGCA-(6)-ACCCGCACAGTG-(17)-AGCTGTACATGG at -122 (score 14.8)
  gabT (Bpro_2912): Gamma-aminobutyrate:alpha-ketoglutarate aminotransferase (EC 2.6.1.19)
  gbtA (Bpro_2913): Predicted gamma-aminobutyrate ABC transporter, ATP-binding component
  gbtD (Bpro_2914): Predicted gamma-aminobutyrate ABC transporter, periplasmic binding protein
  gbtB (Bpro_2915): Predicted gamma-aminobutyrate ABC transporter, permease component
  gbtC (Bpro_2916): Predicted gamma-aminobutyrate ABC transporter, permease component

Biological process: Gamma-aminobutyrate utilization
Effector: Gamma-aminobutyric acid
Regulator family: GntR/MocR
Regulator locus tag: Bpro_2911
Regulog: GabR2 - Comamonadaceae
